ferroverdin, bagremycin biosynthetic gene cluster from Streptomyces lunaelactis (MIBiG BGC0001592)

Organism: Streptomyces lunaelactis (NCBI taxon 1535768)
Biosynthetic class: other
Locus: MG708299.1. Evidence linking the locus to the compound: Correlation of genomic and metabolomic data [doi:10.1128/genomeA.00435-18]
Annotation: completeness unknown, quality questionable.

Compounds
- ferroverdin: C45H30FeN3NaO12, 883.1077 Da; SMILES C=CC1=CC=C(C=C1)OC(=O)C2=CC(=C(C=C2)[O-])N=O.C=CC1=CC=C(C=C1)OC(=O)C2=CC(=C(C=C2)[O-])N=O.C=CC1=CC=C(C=C1)OC(=O)C2=CC(=C(C=C2)[O-])N=O.[Na+].[Fe+2]; bioactivity: antibacterial, antifungal, cytotoxic
- bagremycin: bioactivity: antibacterial, antifungal, cytotoxic

Genes, in cluster order
- AVI10265.1 (361 aa, - strand): putative prephenate dehydrogenase
- fevL (AVI10266.1; 493 aa, - strand): decarboxylase
- fevK (AVI10267.1; 215 aa, - strand): decarboxylase. predicted role: biosynthetic, additional; domains Flavoprotein
- fevM (AVI10268.1; 165 aa, + strand): putative transcriptional regulator, MarR family. predicted role: regulatory
- fevA1 (AVI10269.1; 454 aa, + strand): putative FAD-dependent oxygenase. predicted role: biosynthetic, additional
- fevB (AVI10270.1; 453 aa, + strand): putative bagremycin transporter. predicted role: transport
- fevR (AVI10271.1; 130 aa, - strand): truncated SARP-family transcriptional activator. predicted role: regulatory
- fevF (AVI10272.1; 307 aa, - strand): o-aminophenol oxidase
- fevE (AVI10273.1; 125 aa, - strand): copper chaperon. predicted role: biosynthetic; domains melC
- fevA2 (AVI10274.1; 458 aa, - strand): putative FAD-dependent oxygenase. predicted role: biosynthetic, additional
- fevY (AVI10275.1; 344 aa, - strand): putative phospho-2-dehydro-3-deoxyheptonate aldolase
- fevW (AVI10276.1; 442 aa, - strand): bagremycin synthetase. predicted role: biosynthetic, additional; domain order AMP-binding
- fevV (AVI10277.1; 529 aa, - strand): tyrosine ammonia-lyase
- fevI (AVI10278.1; 257 aa, + strand): DhnA-type aldolase
- fevH (AVI10279.1; 368 aa, + strand): 3,4-AHBA synthase
- fevO (AVI10280.1; 111 aa, + strand): hypothetical protein
- fevT (AVI10281.1; 367 aa, + strand): putative LuxR-family transcriptional regulator. predicted role: regulatory

References: doi:10.1128/genomeA.00435-18